Data on one enzyme class from the literature (BRENDA)

Freel Meyers, C.L.; Oberthür, M.; Anderson, J.W.; Kahne, D.; Walsh, C.T. Initial characterization of novobiocic acid noviosyl transferase activity of NovM in biosynthesis of the antibiotic novobiocin (2003), Biochemistry, 42, 4179-4189.
Organisms: Streptomyces niveus
Natural substrates and products: dTDP-beta-L-noviose + novobiocic acid -> dTDP + demethyldecarbamoyl novobiocin (the enzyme is involved in the biosynthesis of the aminocoumarin antibiotic, novobiocin; product: i.e. demethyldecarbamoyl novobiocin)
Substrates and products: dTDP-beta-L-noviose + novobiocic acid -> dTDP + demethyldecarbamoyl novobiocin (no activity with TDP-L-rhamnose); dTDP-L-noviose + 4-nitrophenol -> dTDP + ? (kcat/Km is 208000fold lower compared to the value for the natural substrate novobiocic acid); dTDP-L-noviose + 7-hydroxy-4-methylcoumarin -> dTDP + ? (kcat/Km is 142000fold lower compared to the value for the natural substrate novobiocic acid); dTDP-L-noviose + 7-hydroxycoumarin -> dTDP + ? (kcat/Km is 172000fold lower compared to the value for the natural substrate novobiocic acid); dTDP-L-noviose + cyclonovobiocic acid -> dTDP + ? (kcat/KM is 30% compared to the value for the natural substrate novobiocic acid)
Inhibitors (-): dTDP-beta-L-rhamnose; novobiocic acid (above 0.06 mM)
Ki: 0.0835 mM for dTDP-beta-L-rhamnose (pH 6.0, 22°C)
KM: 0.0086 mM for dTDP-beta-L-noviose (pH 6.0, 22°C); 0.032 mM for novobiocic acid (pH 6.0, 22°C); 0.039 mM for cyclonovobiocic acid (pH 6.0, 22°C)
kcat: 118 s-1 for cyclonovobiocic acid (pH 6.0, 22°C); 226 s-1 for dTDP-beta-L-noviose (pH 6.0, 22°C); 313 s-1 for novobiocic acid (pH 6.0, 22°C)
kcat/KM: 0.047 mM-1 s-1 for 4-nitrophenol (pH 6.0, 22°C); 0.057 mM-1 s-1 for 7-hydroxycoumarin (pH 6.0, 22°C); 0.069 mM-1 s-1 for 7-hydroxy-4-methylcoumarin (pH 6.0, 22°C); 3026 mM-1 s-1 for cyclonovobiocic acid (pH 6.0, 22°C); 9781 mM-1 s-1 for novobiocic acid (pH 6.0, 22°C)
Function: physiological function (the enzyme is involved in the biosynthesis of the aminocoumarin antibiotic, novobiocin)
Subunits: x * 40000, SDS-PAGE
Molecular weight: 40000 Da (x * 40000, SDS-PAGE)
pH optimum: 6 (assay at)
Temperature optimum: 22 °C (assay at room temperature)
Cloning: expression in Escherichia coli as a C-terminal His8 fusion protein
Purification: C-terminal His8 fusion protein

Albermann, C.; Soriano, A.; Jiang, J.; Vollmer, H.; Biggins, J.B.; Barton, W.A.; Lesniak, J.; Nikolov, D.B.; Thorson, J.S. Substrate specificity of NovM: implications for novobiocin biosynthesis and glycorandomization (2003), Org. Lett., 5, 933-936.
Organisms: Streptomyces niveus
Natural substrates and products: dTDP-beta-L-noviose + novobiocic acid -> dTDP + demethyldecarbamoyl novobiocin (product: i.e. desmethyldescarbamoyl novobiocin)
Substrates and products: dTDP-6-deoxy-L-glucose + novobiocic acid -> dTDP + ?; dTDP-L-4-dehydro-6-deoxy-glucose + novobiocic acid -> dTDP + ?; dTDP-xylose + novobiocic acid -> dTDP + ?

Pi, N.; Meyers, C.L.; Pacholec, M.; Walsh, C.T.; Leary, J.A. Mass spectrometric characterization of a three-enzyme tandem reaction for assembly and modification of the novobiocin skeleton (2004), Proc. Natl. Acad. Sci. USA, 101, 10036-10041.
Organisms: Streptomyces sp.
Natural substrates and products: dTDP-beta-L-noviose + novobiocic acid -> dTDP + demethyldecarbamoyl novobiocin (product: i.e. demethyldecarbamoyl novobiocin)
Substrates and products: dTDP-beta-L-noviose + N-(4,7-dihydroxy-8-methyl-2-oxo-2H-chromen-3-yl)-4-hydroxy-3-methylbenzamide -> dTDP + N-[7-[(6-deoxy-5-methyl-beta-D-gulopyranosyl)oxy]-4-hydroxy-8-methyl-2-oxo-2H-chromen-3-yl]-4-hydroxy-3-methylbenzamide; dTDP-beta-L-noviose + novobiocic acid -> dTDP + demethyldecarbamoyl novobiocin (sequential bi-bi catalytic mechanism. NovM binds to both donor and acceptor substrate (novobiocic acid and dTDP-L-noviose) to form a ternary complex, during which process the noviose sugar is transferred from dTDP-L-noviose to novobiocic acid. The glycosylated product, demethyldecarbamoyl novobiocin, is subsequently released from the complex; product: i.e. demethyldecarbamoyl novobiocin)
KM: 0.0086 mM for N-(4,7-dihydroxy-8-methyl-2-oxo-2H-chromen-3-yl)-4-hydroxy-3-methylbenzamide (pH 6.0, temperature not specified in the publication); 0.039 mM for novobiocic acid (pH 6.0, temperature not specified in the publication)
kcat: 219 s-1 for novobiocic acid (pH 6.0, temperature not specified in the publication); 290 s-1 for N-(4,7-dihydroxy-8-methyl-2-oxo-2H-chromen-3-yl)-4-hydroxy-3-methylbenzamide (pH 6.0, temperature not specified in the publication)
kcat/KM: 3300 mM-1 s-1 for N-(4,7-dihydroxy-8-methyl-2-oxo-2H-chromen-3-yl)-4-hydroxy-3-methylbenzamide (pH 6.0, temperature not specified in the publication); 5615 mM-1 s-1 for novobiocic acid (pH 6.0, temperature not specified in the publication)

Enzyme: EC 2.4.1.302: L-demethylnoviosyl transferase.
Synonyms: NovM
KEGG pathways: Biosynthesis of secondary metabolites; Novobiocin biosynthesis
MetaCyc pathways: clorobiocin biosynthesis; novobiocin biosynthesis
Freel Meyers 2003, Names used: NovM
Albermann 2003, Names used: NovM
Pi 2004, Names used: NovM